iECBD_1354: Alternate Carbon metabolism
Organism: Escherichia coli 'BL21-Gold(DE3)pLysS AG'
1 reaction and 2 genes.

1. 2,4-dihydroxyhept-2-ene-1,7-dioic acid aldolase (DHEDAA), EC 4.1.2.52
   2,4-Dihydroxyhept-2-enedioate => Pyruvate + Succinic semialdehyde  (cytosol)
   Genes: ECBD_3671 and ECBD_1414